Organism: Leptospira biflexa serovar Patoc (strain Patoc 1 / Ames)

Sub-pathway: D-glyceraldehyde 3-phosphate and glycerone phosphate from D-glucose
Step 2 of 4: Glucose-6-phosphate isomerase, gene pgi (LBF_0074), UniProt B0S9I4, EC 5.3.1.9
  alpha-D-glucose 6-phosphate = beta-D-fructose 6-phosphate [RHEA:11816]
  Location: Cytoplasm
  Evidence for the pathway: by sequence model

Sub-pathway: D-glyceraldehyde 3-phosphate from glycerone phosphate
Step 1 of 1: Triosephosphate isomerase, gene tpiA (LBF_2028), UniProt B0SB22, EC 5.3.1.1
  D-glyceraldehyde 3-phosphate = dihydroxyacetone phosphate [RHEA:18585]
  Location: Cytoplasm
  Function: Involved in the gluconeogenesis. Catalyzes stereospecifically the conversion of dihydroxyacetone phosphate (DHAP) to D-glyceraldehyde-3-phosphate (G3P).
  Evidence for the pathway: by sequence model

Sub-pathway: pyruvate from D-glyceraldehyde 3-phosphate
Step 2 of 5: Phosphoglycerate kinase, gene pgk (LBF_2027), UniProt B0SB21, EC 2.7.2.3
  (2R)-3-phosphoglycerate + ATP = (2R)-3-phospho-glyceroyl phosphate + ADP [RHEA:14801]
  Location: Cytoplasm
  Evidence for the pathway: by sequence model
Step 4 of 5: Enolase, gene eno (LBF_1652), UniProt B0S8S8, EC 4.2.1.11
  (2R)-2-phosphoglycerate = phosphoenolpyruvate + H2O [RHEA:10164]
  Cofactors: Mg(2+)
  Location: Cytoplasm. Secreted. Cell surface
  Evidence for the pathway: by sequence model

Pathway: glycolysis (carbohydrate degradation) in Leptospira biflexa serovar Patoc (strain Patoc 1 / Ames).
